Drug: Diisopropanolamine (NF)
KEGG drug D08906

Properties:
* Formula: C6H15NO2
* Exact mass: 133.1103
* Mol weight: 133.19

Efficacy:
* Pharmaceutic aid (emulsifying, stabilizer)

Cross-references:
* CAS: 110-97-4
* PubChem: 96025589
* LigandBox: D08906
* J-GLOBAL: J5.102K
